Pathway figure: One Carbon Metabolism and Early Development: A Diet-Dependent Destiny
Paper: One Carbon Metabolism and Early Development: A Diet-Dependent Destiny. Hunter W. Korsmo, et al. Trends Endocrinol Metab. ;32(8):579-593. PMC8282711, F1
Automatic matches of the figure's words to Homo sapiens gene names (unchecked): GNMT, BHMT, HEY, CBS, CTH, CHDH, MTR, MTRR, CHAT, MTHFR, PC, PEMT, MTHFD1, MTHFD2, SHMT1, DHFR, TYMS, NHS

Caption: One Carbon Metabolism Metabolic Pathways. Folate cycle metabolites and enzymes (green boxes): 5,10-CH2-THF, 5,10-methylenetetrahydrofolate; 5,10-CH=THF, 5,10-methenyl-tetrahydrofolate; 10fTHF, 10-formyl-tetrahydrofolate; 5mTHF, 5-methyl-tetrahydrofolate; DHF, dihydrofolate; Gly, glycine; Ser, serine; dTMP, thymidine monophosphate; dUMP, deoxyuridine monophosphate; DHFR, dihydrofolate reductase; MTHFD1/2, methylenetetrahydrofolate dehydrogenase; MTHFR, 5,10-methylenetetrahydrofolate reductase; SHMT1, serine hydroxymethyltransferase 1; TYMS, thymidylate synthase. Methionine cycle metabolites and enzymes (red boxes): DMG, dimethylglycine; Hcy, homocysteine; Met, methionine; SAH, S-adenosylhomocysteine; SAM, S-adenosylmethionine, Sar, sarcosine; AHCY; S-adenosyl-L-homocysteine hydrolase; BHMT, betaine-homocysteine S-methyltransferase; CHDH, choline dehydrogenase; GNMT, glycine N-methyltransferase; MATI/III, methionine adenosyltransferase; MTR, methionine synthase; MTRR, methionine synthase reductase. Transsulfuration pathway metabolites and enzymes (orange boxes): Cth, cystathionine; Cys, cysteine; Hse, homoserine; CBS, cystathionine β-synthase; CTH, cystathionine γ-lyase. Key methyltransferase enzymes (blue box): DNMTs, de novo and maintenance DNA methyltransferases; HMT, histone methyltransferase; PRMT, protein arginine methyltransferase; PEMT, phosphatidylethanolamine N-methyltransferase. Choline metabolites and enzymes (purple boxes): CDP-choline, cytidine diphosphate-choline; PC, phosphatidylcholine; pCholine, phosphocholine; PE, phosphatidylethanolamine; CCT, CTP:phosphocholine cytidylyltransferase; ChAT, choline acetyltransferase; CK, choline kinase; CPT, cholinephosphotransferase; PLD, phospholipase D. Coenzymes (grey circles): vitamin B2, B6 and B12. *enzymes mainly expressed in the liver; # BHMT1 is also expressed in the kidney.
